Pathway figure: FGG functions as a critical molecule in cholestatic liver fibrosis by driving HSCs activation and facilitating M2 macrophage polarization
Paper: Targeting FGG alleviates cholestatic fibrosis by inhibiting hepatic stellate cell activation and regulating macrophage homeostasis. Qianyi Wei, et al. J Nanobiotechnology. 2026;24(NA). PMC13227837, F1
Text mining of the figure suggests these Homo sapiens genes: FUT1, ACTA1, IL6, IL17A, FGG, COL6A1, COL6A2, COL6A3, COL6A5, COL6A6, COL7A1, COL8A1, COL8A2, COL9A1, COL9A2, COL9A3, COL10A1, COL11A1, COL11A2, COL12A1, COL13A1, COL14A1, COL15A1, COL16A1, COL17A1, COL18A1, COL19A1, COL20A1, COL21A1, COL22A1, COL23A1, COL24A1, COL25A1, COL26A1, COL27A1, COL28A1, COL1A1, COL1A2, COL4A1, COL4A2, COL4A3, COL4A4, COL4A5, COL4A6, COL5A1, COL5A2, COL5A3, MRC1

Caption: FGG functions as a critical molecule in cholestatic liver fibrosis by driving HSCs activation and facilitating M2 macrophage polarization. During cholestasis, accumulated bile acids induce HSCs activation, leading to a substantial increase in FGG secretion. The released FGG not only further sustains HSC activation in an autocrine manner but also acts as a key paracrine signal to polarize macrophages toward an M2 phenotype. This FGG-mediated communication establishes a vicious cycle where in M2 macrophages and activated HSCs engage in reciprocal crosstalk, collectively accelerating fibrotic progression. To therapeutically target this pathway, we developed AEAA@LNP-siFGG, a targeted delivery system that markedly enhances siRNA uptake in HSCs. Treatment with this system efficiently knocked down FGG expression, resulting in suppressed HSCs activation, disrupted profibrotic HSC and macrophage crosstalk, and ultimately significant attenuation of liver fibrosis
